Type-1-H-Antigen (cpd36290) in ModelSEED biochemistry

formula C20H34NO15R, charge 0; SMILES *O[C@@H]1O[C@H](CO)[C@@H](O)[C@H](O[C@@H]2O[C@H](CO)[C@H](O)[C@H](O)[C@H]2O[C@@H]2O[C@@H](C)[C@@H](O)[C@@H](O)[C@@H]2O)[C@H]1NC(C)=O

Synonyms: alpha-L-Fuc-(1->2)-beta-D-Gal-(1->3)-beta-D-GlcNAc-OR; alpha-L-fucosyl-(1,2)-beta-D-galactosyl-(1,3)-N-acetyl-beta-D-glucosamine-(1->protein]; alphaFuc-(1,2)-betaGal-(1->3)-betaGlcNac-(1->R); an H type 1 histo-blood group antigen; an alpha-L-Fuc-(1->2)-beta-D-Gal-(1->3)-beta-D-GlcNAc derivative

MetaCyc Type-1-H-Antigen; ChEBI 133509

Formed in:
- 1,3-beta-D-Galactosyl-N-acetyl-D-glucosaminyl-R + GDP-beta-L-fucose <=> GDP + H+ + Type-1-H-Antigen (rxn45275)
- H2O + Type-1-B-antigen <=> Galactose + Type-1-H-Antigen (rxn57610)
Consumed in:
- GDP-beta-L-fucose + Type-1-H-Antigen <=> GDP + H+ + Antigen-Leb (rxn44353)
- UDP-D-galactopyranose + Type-1-H-Antigen <=> UDP + H+ + Type-1-B-antigen (rxn44626)
- UDP-GalNAc + Type-1-H-Antigen <=> UDP + H+ + Type-1-A-antigen (rxn46844)